PIK3AP1
Type: protein
Organism: Homo sapiens
Identifier: Q6ZUJ8
Protein name: Phosphoinositide 3-kinase adapter protein 1

Targets:
1. PIK3AP1 up-regulates PI3K (complex) by binding. PMID 22187458
2. PIK3AP1 up-regulates PIK3CA by binding. PMID 22187458
3. PIK3AP1 up-regulates PIK3CB by binding. PMID 22187458
4. PIK3AP1 up-regulates PIK3CG by binding. PMID 22187458
5. PIK3AP1 up-regulates PIK3R1 by binding. PMID 22187458